RHEA:11968: kynurenine 7,8-hydroxylase

Enzyme classification: EC 1.14.99.2, kynurenine 7,8-hydroxylase
Equation: kynurenate + AH2 + O2 = 7,8-dihydro-7,8-dihydroxykynurenate + A
Left side:
- kynurenate: CHEBI:58454; formula C10H6NO3, charge -1; SMILES O=C([O-])c1cc(O)c2ccccc2n1
- AH2 [hydrogen donor]: CHEBI:17499; formula H2R, charge 0; SMILES [H]*[H]
- O2 [dioxygen]: CHEBI:15379; formula O2, charge 0; SMILES O=O
Right side:
- 7,8-dihydro-7,8-dihydroxykynurenate: CHEBI:58015; formula C10H8NO5, charge -1; SMILES O=C([O-])c1cc(O)c2c(n1)C(O)C(O)C=C2
- A [hydrogen acceptor]: CHEBI:13193; formula R, charge 0; SMILES *
Reaction SMILES (left to right): O=C([O-])C1=NC2=C(C=CC=C2)C(O)=C1.[H]*[H].O=O>>O=C([O-])C1=CC(O)=C2C=CC(O)C(O)C2=N1.*
Status: approved, chemically balanced.
Gene Ontology function: GO:0050016 kynurenine 7,8-hydroxylase activity
Cross-references: MetaCyc KYNURENINE-78-HYDROXYLASE-RXN; KEGG R03441

Literature: PMID:13984873
